dibekacin (cpd24206) in ModelSEED biochemistry

formula C18H42N5O8, charge 5, mass 451.0; SMILES [NH3+]C[C@@H]1CC[C@@H]([NH3+])[C@@H](O[C@H]2[C@H](O)[C@@H](O[C@H]3O[C@H](CO)[C@@H](O)[C@H]([NH3+])[C@H]3O)[C@H]([NH3+])C[C@@H]2[NH3+])O1; InChIKey JJCQSGDBDPYCEO-XVZSLQNASA-S

MetaCyc CPD-14161

Formed in:
- H2O [inside] + ATP [inside] + dibekacin [inside] => ADP [inside] + Phosphate [inside] + H+ [inside] + dibekacin [outside] (rxn18804, EC 3.6.3.44)
Consumed in:
- GTP + dibekacin <=> GDP + H+ + dibekacin 2''-phosphate (rxn44450)